Pathway: IMP biosynthesis via de novo pathway
Organism: Azoarcus olearius

Class: Purine metabolism

Sub-pathway: 5-amino-1-(5-phospho-D-ribosyl)imidazole-4-carboxamide from 5-amino-1-(5-phospho-D-ribosyl)imidazole-4-carboxylate
Step 1 of 2: Phosphoribosylaminoimidazole-succinocarboxamide synthase, gene purC (azo2873), UniProt A1K9I4, EC 6.3.2.6
  5-amino-1-(5-phospho-D-ribosyl)imidazole-4-carboxylate + L-aspartate + ATP = (2S)-2-[5-amino-1-(5-phospho-beta-D-ribosyl)imidazole-4-carboxamido]succinate + ADP + phosphate + 2 H(+) [RHEA:22628]
  Evidence for the pathway: by sequence model

Sub-pathway: N(2)-formyl-N(1)-(5-phospho-D-ribosyl)glycinamide from N(1)-(5-phospho-D-ribosyl)glycinamide (formate route)
Step 1 of 1: Formate-dependent phosphoribosylglycinamide formyltransferase, gene purT (azo1269), UniProt A1K4Y1, EC 6.3.1.21
  N(1)-(5-phospho-beta-D-ribosyl)glycinamide + formate + ATP => N(2)-formyl-N(1)-(5-phospho-beta-D-ribosyl)glycinamide + ADP + phosphate + H(+) [RHEA:24829]
  Evidence for the pathway: by sequence model

Sub-pathway: 5-amino-1-(5-phospho-D-ribosyl)imidazole from N(2)-formyl-N(1)-(5-phospho-D-ribosyl)glycinamide
Step 2 of 2: Phosphoribosylformylglycinamidine cyclo-ligase, gene purM (azo3136), UniProt A1KA97, EC 6.3.3.1
  2-formamido-N(1)-(5-O-phospho-beta-D-ribosyl)acetamidine + ATP = 5-amino-1-(5-phospho-beta-D-ribosyl)imidazole + ADP + phosphate + H(+) [RHEA:23032]
  Location: Cytoplasm
  Evidence for the pathway: by sequence model
